Pathway figure: Proposed biosynthetic pathway for acu-dioxomorpholine A and B production
Paper: Identification of the First Diketomorpholine Biosynthetic Pathway Using FAC-MS Technology. Matthew T. Robey, et al. ACS Chem Biol. ;13(5):1142-1147. PMC5959802, F4

Caption: Proposed biosynthetic pathway for acu-dioxomorpholine A and B production. (A) The acu-dioxomorpholine gene cluster contains a nonribosomal peptide synthetase gene (adxA), an NAD(P)-dependent reductase gene (adxB), and a prenyltransferase gene (adxC). (B) AdxB catalyzes reduction of phenylpyruvate to form phenyllactate. AdxA dimerizes tryptophan and phenyllactate via an ester bond-forming condensation domain containing an unusual arginine active site (CR). The depsipeptide intermediate is released by cyclization catalyzed by AdxA-CT, resulting in the diketomorpholine. Reverse prenylation catalyzed by AdxC results in acu-dioxomorpholine A. An unidentified methyltransferase (proposed to not be in the BGC) affords acu-dioxomorpholine B.
